Reaction: 1-(9Z,12Z,15Z-octadecatrienoyl)-2-hexadecanoyl-sn-glycero-3-phospho-(1'-sn-glycerol) = 1-alpha-linolenoyl-2-(3E)-hexadecenoyl-phosphatidylglycerol
Not balanced or not checked.
Compounds:
- 1-(9Z,12Z,15Z-octadecatrienoyl)-2-hexadecanoyl-sn-glycero-3-phospho-(1'-sn-glycerol) (MNXM9568; slm:000040830), C40H72O10P, charge -1, SMILES CC/C=C\C/C=C\C/C=C\CCCCCCCC(=O)OC[C@H](COP(=O)([O-])OC[C@@H](O)CO)OC(=O)CCCCCCCCCCCCCCC
- 1-alpha-linolenoyl-2-(3E)-hexadecenoyl-phosphatidylglycerol (MNXM9576; metacycM:CPD-2186), C40H70O10P, charge -1, SMILES CC/C=C\C/C=C\C/C=C\CCCCCCCC(=O)OC[C@H](COP(=O)([O-])OC[C@@H](O)CO)OC(=O)C/C=C/CCCCCCCCCCCC

The same reaction in each source database:
- ModelSEED: 1-(9Z,12Z,15Z-octadecatrienoyl)-2-hexadecanoyl-sn-glycero-3-phospho-(1'-sn-glycerol) = 2 H+ + 1-(9Z,12Z,15Z-octadecatrienoyl)-2-(3E-hexadecenoyl)-sn-glycero-3-phospho-(1'-sn-glycerol)

Names: RXN-8319.c; RXN-8319.d
EC numbers: 1.14.99.-
Source identifiers: ModelSEED rxn24807, ModelSEED rxn24808
MetaNetX MNXR177180
